RHEA:58156: Na(+)-transporting two-sector ATPase

Enzyme classification: EC 7.2.2.1, Na(+)-transporting two-sector ATPase
Equation: 4 Na(+)(in) + ATP + H2O = 4 Na(+)(out) + ADP + phosphate + H(+)
Left side:
- 4 x Na(+) [sodium(1+)] (inside): CHEBI:29101; formula Na, charge 1; SMILES [Na+]
- ATP [ATP(4−)]: CHEBI:30616; formula C10H12N5O13P3, charge -4; SMILES Nc1ncnc2c1ncn2[C@@H]1O[C@H](COP(=O)([O-])OP(=O)([O-])OP(=O)([O-])[O-])[C@@H](O)[C@H]1O
- H2O [water]: CHEBI:15377; formula H2O, charge 0; SMILES O
Right side:
- 4 x Na(+) [sodium(1+)] (outside): CHEBI:29101; formula Na, charge 1; SMILES [Na+]
- ADP [ADP(3−)]: CHEBI:456216; formula C10H12N5O10P2, charge -3; SMILES Nc1ncnc2c1ncn2[C@@H]1O[C@H](COP(=O)([O-])OP(=O)([O-])[O-])[C@@H](O)[C@H]1O
- phosphate [hydrogenphosphate]: CHEBI:43474; formula HO4P, charge -2; SMILES O=P([O-])([O-])O
- H(+) [hydron]: CHEBI:15378; formula H, charge 1; SMILES [H+]
Reaction SMILES (left to right): [Na+].[Na+].[Na+].[Na+].NC1=NC=NC2=C1N=CN2[C@@H]1O[C@H](COP(=O)([O-])OP(=O)([O-])OP(=O)([O-])[O-])[C@@H](O)[C@H]1O.[H]O[H]>>[Na+].[Na+].[Na+].[Na+].NC1=NC=NC2=C1N=CN2[C@@H]1O[C@H](COP(=O)([O-])OP(=O)([O-])[O-])[C@@H](O)[C@H]1O.O=P([O-])([O-])O.[H+]
Status: approved, transport across a membrane, chemically balanced.
Cross-references: MetaCyc 3.6.3.15-RXN

Enzymes curated in Swiss-Prot (5 proteins, 3 organisms):
- Acetobacterium woodii (strain ATCC 29683 / DSM 1030 / JCM 2381 / KCTC 1655 / WB1): atpA, ATP synthase subunit alpha, sodium ion specific (P50000); atpD, ATP synthase subunit beta, sodium ion specific (P50002)
- Enterococcus hirae (strain ATCC 9790 / DSM 20160 / JCM 8729 / LMG 6399 / NBRC 3181 / NCIMB 6459 / NCDO 1258 / NCTC 12367 / WDCM 00089 / R): ntpA, V-type sodium ATPase catalytic subunit A (Q08636)
- Propionigenium modestum: atpA, ATP synthase subunit alpha, sodium ion specific (P29706); atpD, ATP synthase subunit beta, sodium ion specific (P29707)

Literature: PMID:9119076, PMID:8144530, PMID:8157629
